Pathway: D-ribose degradation
Organism: Cronobacter sakazakii (strain ATCC BAA-894) (Enterobacter sakazakii)

Class: Carbohydrate metabolism

Sub-pathway: D-ribose 5-phosphate from beta-D-ribopyranose
Step 1 of 2: D-ribose pyranase, gene rbsD (ESA_04022), UniProt A7MMV4, EC 5.4.99.62
  beta-D-ribopyranose = beta-D-ribofuranose [RHEA:25432]
  Location: Cytoplasm
  Evidence for the pathway: by sequence model
